Curated chemical-gene interactions, Comparative Toxicogenomics Database
Organism: Rattus norvegicus

The compound results in increased phosphorylation of protein:
- Jun, Map3k11, Mapk1, Mapk3 (PMID 15342272)

The compound results in increased expression of mRNA:
- Bdnf, Gdnf, Ngf (PMID 22982731)

Interactions in context:
- Dactinomycin inhibits the reaction [the compound results in increased expression of BDNF mRNA] (PMID 22982731)
- Dactinomycin inhibits the reaction [the compound results in increased expression of GDNF mRNA] (PMID 22982731)
- the compound inhibits the reaction [Manganese results in increased phosphorylation of JUN protein] (PMID 15342272)
- Dactinomycin inhibits the reaction [the compound results in increased expression of NGF mRNA] (PMID 22982731)

Compound: NEPP11 compound (MeSH C424427)
